Relations between molecules in a Homo sapiens pathway from PANTHER.
These relations were computed from reaction records, so a cited paper may support only one of the underlying steps.

- FDFT1 catalyses a step that precedes the step catalysed by SQLE [PMID 7864626, 10666321, 10896663].
- HMGCR catalyses a step that precedes the step catalysed by MVK [PMID 1377680, 1967820, 9325256, 10698924, 11111075, 14730012].
- HMGCS1 catalyses a step that precedes the step catalysed by HMGCR [PMID 1358203, 1967820, 6833883, 7913309, 10698924, 17015489 and 1 more].
- IDI2 catalyses a step that precedes the step catalysed by GGPS1 [PMID 8806705, 9741684, 10026212, 16684881, 16698791, 17202134 and 1 more]; PDSS1.
- MVD catalyses a step that precedes the step catalysed by GGPS1 [PMID 6833883, 8626466, 9741684, 10026212, 16684881, 16698791 and 6 more]; IDI2 [PMID 8188698, 8626466, 8806705, 11111079, 17202134, 18823933]; PDSS1 [PMID 8626466, 16262699, 18823933].
- MVK catalyses a step that precedes the step catalysed by PMVK [PMID 1377680, 9325256, 11111075, 14729858, 14730012, 16519518 and 1 more].
- PMVK catalyses a step that precedes the step catalysed by MVD [PMID 6833883, 8188698, 8626466, 11111079, 14729858, 16519518 and 4 more].
- SQLE catalyses a step that precedes the step catalysed by LSS [PMID 5918048, 8593458, 10666321, 14766201].
- Each of acetoacetyl-CoA, acetyl-CoA is consumed under control of HMGCS1.
- squalene is consumed under control of SQLE [PMID 10666321].
- prenyl diphosphate is consumed under control of GGPS1 [PMID 9741684, 10026212, 16684881, 33246356]; PDSS1.
- magnesium(2+) is consumed under control of IDI2, MVD, MVK, PMVK.
- mevalonate is consumed under control of MVK.
- Each of acetoacetyl-CoA, acetyl-CoA is used to produce coenzyme A.
- magnesium(2+) is used to produce prenyl diphosphate.
- FDFT1 controls production of squalene [PMID 1318747, 7864626, 10896663].
- HMGCR controls production of mevalonate.
- HMGCS1 controls production of coenzyme A.
- IDI2 controls production of prenyl diphosphate [PMID 8806705].
- LSS controls production of lanosterol [PMID 5918048, 8593458, 14766201, 17925399, 17925400, 18830876 and 1 more].
- acetoacetyl-CoA reacts with acetyl-CoA.
- magnesium(2+) reacts with mevalonate.

Genes (11): FDFT1, GGPS1, HMGCR, HMGCS1, IDI2, LSS, MVD, MVK, PDSS1, PMVK, SQLE
Small molecules (8): acetoacetyl-CoA; acetyl-CoA; coenzyme A; lanosterol; magnesium(2+); mevalonate; prenyl diphosphate; squalene

Pathway: Cholesterol biosynthesis